# Amibegron (USAN/INN)
KEGG drug D08850

## Properties
- Formula: C22H26ClNO4
- Exact mass: 403.155
- Mol weight: 403.8991

## Efficacy
- Antidepressant

## Targets
- beta3-adrenergic receptor agonist

## Pathways of the targets
- Calcium signaling pathway (hsa04020)
- Neuroactive ligand-receptor interaction (hsa04080)

## Classification
- Target-based classification of drugs > G Protein-coupled receptors > Rhodopsin family > Adrenaline > beta3-adrenergic receptor > Amibegron

## Cross-references
- CAS:
- 121524-08-1
- PubChem:
- LigandBox:
- NIKKAJI:
